Organism: Bos taurus
Type: enzyme
General function: Energy production and conversion
Specific function: Cytochrome c oxidase is the component of the respiratory chain that catalyzes the reduction of oxygen to water. Subunits 1-3 form the functional core of the enzyme complex. Subunit 2 transfers the electrons from cytochrome c via its binuclear copper A center to the bimetallic center of the catalytic subunit 1.

Associated metabolites:
Copper; Heme

Protein: Cytochrome c oxidase subunit 2 (gene COX2, UniProt Q8M444, BMDBP00034)